A compound

## Properties
  Formula: C4H8NO7P
  Exact mass: 213.0038
  Mol weight: 213.08

## Reactions
  ATP + L-Aspartate <=> ADP + this compound (R00480, EC 2.7.2.4)
  L-Aspartate 4-semialdehyde + Orthophosphate + NADP+ <=> this compound + NADPH + H+ (R02291, EC 1.2.1.11)

## Pathways
  Glycine, serine and threonine metabolism (map00260)
  Monobactam biosynthesis (map00261)
  Cysteine and methionine metabolism (map00270)
  Lysine biosynthesis (map00300)
  Metabolic pathways (map01100)
  Biosynthesis of secondary metabolites (map01110)
  Microbial metabolism in diverse environments (map01120)
  2-Oxocarboxylic acid metabolism (map01210)
  Biosynthesis of amino acids (map01230)

## Modules
  Lysine biosynthesis, succinyl-DAP pathway, aspartate => lysine (M00016)
  Methionine biosynthesis, aspartate => homoserine => methionine (M00017)
  Threonine biosynthesis, aspartate => homoserine => threonine (M00018)
  Ectoine biosynthesis, aspartate => ectoine (M00033)
  Lysine biosynthesis, acetyl-DAP pathway, aspartate => lysine (M00525)
  Lysine biosynthesis, DAP dehydrogenase pathway, aspartate => lysine (M00526)
  Lysine biosynthesis, DAP aminotransferase pathway, aspartate => lysine (M00527)

Name of this compound: 4-Phospho-L-aspartate
KEGG compound C03082
Also called: L-4-Aspartyl phosphate

## Cross-references
  CAS: 22138-53-0
  PubChem: 5980
  ChEBI: 15836
  KNApSAcK: C00007471
  PDB-CCD: PHD[PDBj]
  J-GLOBAL: J37.493H
